Pathway figure: Wnt signaling pathway and multiple myeloma
Paper: Wnt signaling in multiple myeloma: a central player in disease with therapeutic potential. Ingrid Spaan, et al. J Hematol Oncol. 2018;11:67. PMC5960217, F4
Candidate Homo sapiens genes, from OCR of the figure and alias matching: SFRP2, WNT11, CTNNB1, WNT4, WNT5A, WNT16, WNT2, CD44, DKK1, IGF1, IL6

Caption: The Wnt signaling pathway is a central player in MM. MM cells have an active intrinsic Wnt pathway. This can be stimulated by Wnt ligands produced by BM cells including MSC, or in an autocrine fashion via at least Wnt5a and Wnt11. Canonical Wnt pathway activation via Fzd1, Fzd6, or Fzd7 leads to active LEF/TCF mediated transcription of Wnt target genes that promote tumor growth. The transcribed Wnt antagonist Dkk1 is secreted into the BM microenvironment and inhibits osteoblast proliferation, differentiation and survival. Combined with stimulation of osteoclast activity, this results in disruption of bone homeostasis and increased osteolytic bone resorption. The growth factors IGF-1 and TGF-β that are released from the bone matrix, together with osteoclast-secreted factors IL-6 and Annexin II, further stimulate MM cells. Expression of the Wnt target gene CD44, together with stimulation of the non-canonical Wnt pathways, stimulate adhesive properties of MM cells to BM stromal cells. This induces cell adhesion-mediated resistance of MM cells to conventional drug therapies
